Reaction catalysed:
- chorismate = 4-hydroxybenzoate + pyruvate
Rhea reactions: chorismate = 4-hydroxybenzoate + pyruvate (RHEA:16505)
Pathways recorded on its proteins:
- Cofactor biosynthesis; ubiquinone biosynthesis (144)

Swiss-Prot proteins (148 in 145 organisms):
- Acinetobacter baumannii (strain ATCC 17978 / DSM 105126 / CIP 53.77 / LMG 1025 / NCDC KC755 / 5377): ubiC (A3M775)
- Acinetobacter baylyi (strain ATCC 33305 / BD413 / ADP1): ubiC (Q6F9N7)
- Aeromonas hydrophila subsp. hydrophila (strain ATCC 7966 / DSM 30187 / BCRC 13018 / CCUG 14551 / JCM 1027 / KCTC 2358 / NCIMB 9240 / NCTC 8049): ubiC (A0KEP8)
- Aeromonas salmonicida (strain A449): ubiC (A4STB6)
- Albidiferax ferrireducens (strain ATCC BAA-621 / DSM 15236 / T118) (Rhodoferax ferrireducens): ubiC (Q21U27)
- Alcanivorax borkumensis (strain ATCC 700651 / DSM 11573 / NCIMB 13689 / SK2): ubiC (Q0VTA8)
- Aliivibrio fischeri (strain ATCC 700601 / ES114) (Vibrio fischeri): ubiC (Q5E206)
- Alkalilimnicola ehrlichii (strain ATCC BAA-1101 / DSM 17681 / MLHE-1): ubiC (Q0A5V8)
- Aromatoleum aromaticum (strain DSM 19018 / LMG 30748 / EbN1) (Azoarcus sp. (strain EbN1)): ubiC (Q5P5L9)
- Azoarcus olearius: ubiC (A1K2P0)
- Bartonella bacilliformis (strain ATCC 35685 / KC583 / Herrer 020/F12,63): ubiC (A1UTE7)
- Bartonella henselae (strain ATCC 49882 / DSM 28221 / CCUG 30454 / Houston 1) (Rochalimaea henselae): ubiC (Q6G5M1)
- Bartonella quintana (strain Toulouse) (Rochalimaea quintana): ubiC (Q6FZ67)
- Bartonella tribocorum (strain DSM 28219 / CCUG 45778 / CIP 105476 / IBS 506): ubiC (A9IWF5)
- Bordetella avium (strain 197N): ubiC (Q2L1H6)
- Bordetella bronchiseptica (strain ATCC BAA-588 / NCTC 13252 / RB50) (Alcaligenes bronchisepticus): ubiC (Q7WJH0)
- Bordetella parapertussis (strain 12822 / ATCC BAA-587 / NCTC 13253): ubiC (Q7WAC9)
- Bordetella pertussis (strain Tohama I / ATCC BAA-589 / NCTC 13251): ubiC (Q7VZD6)
- Burkholderia ambifaria (strain ATCC BAA-244 / DSM 16087 / CCUG 44356 / LMG 19182 / AMMD) (Burkholderia cepacia (strain AMMD)): ubiC (Q0BD35)
- Burkholderia cenocepacia (strain HI2424): ubiC (A0K9B9)
- Burkholderia lata (strain ATCC 17760 / DSM 23089 / LMG 22485 / NCIMB 9086 / R18194 / 383): ubiC (Q39E37)
- Burkholderia mallei (strain ATCC 23344): ubiC (Q62ID2)
- Burkholderia orbicola (strain AU 1054): ubiC (Q1BUR8)
- Burkholderia pseudomallei (strain 1710b): ubiC1 (Q3JJ81), ubiC2 (Q3JUM4)
- Burkholderia pseudomallei (strain K96243): ubiC (Q63W06)
- Burkholderia thailandensis (strain ATCC 700388 / DSM 13276 / CCUG 48851 / CIP 106301 / E264): ubiC (Q2SZY9)
- Chromohalobacter israelensis (strain ATCC BAA-138 / DSM 3043 / CIP 106854 / NCIMB 13768 / 1H11) (Chromohalobacter salexigens): ubiC (Q1QSG3)
- Citrobacter koseri (strain ATCC BAA-895 / CDC 4225-83 / SGSC4696): ubiC (A8AN89)
- Colwellia psychrerythraea (strain 34H / ATCC BAA-681) (Vibrio psychroerythus): ubiC (Q48AM0)
- Coxiella burnetii (strain RSA 493 / Nine Mile phase I): ubiC (Q83F94)
- Cronobacter sakazakii (strain ATCC BAA-894) (Enterobacter sakazakii): ubiC (A7MPN9)
- Cupriavidus metallidurans (strain ATCC 43123 / DSM 2839 / NBRC 102507 / CH34) (Ralstonia metallidurans): ubiC (Q1LIU6)
- Cupriavidus necator (strain ATCC 17699 / DSM 428 / KCTC 22496 / NCIMB 10442 / H16 / Stanier 337) (Ralstonia eutropha): ubiC (Q0K6Y1)
- Cupriavidus pinatubonensis (strain JMP 134 / LMG 1197) (Cupriavidus necator (strain JMP 134)): ubiC (Q46XB3)
- Dechloromonas aromatica (strain RCB): ubiC (Q47AZ9)
- Enterobacter sp. (strain 638): ubiC (A4W5F2)
- Erwinia tasmaniensis (strain DSM 17950 / CFBP 7177 / CIP 109463 / NCPPB 4357 / Et1/99): ubiC (B2VKA5)
- Escherichia coli (strain 55989 / EAEC): ubiC (B7LAY7)
- Escherichia coli (strain ATCC 8739 / DSM 1576 / NBRC 3972 / NCIMB 8545 / WDCM 00012 / Crooks): ubiC (B1IUL3)
- Escherichia coli (strain K12 / DH10B): ubiC (B1XC38)
- Escherichia coli (strain K12 / MC4100 / BW2952): ubiC (C5A132)
- Escherichia coli (strain K12): ubiC (P26602)
- Escherichia coli (strain SE11): ubiC (B6I5Q4)
- Escherichia coli (strain SMS-3-5 / SECEC): ubiC (B1LPK4)
- Escherichia coli (strain UTI89 / UPEC): ubiC (Q1R3P7)
- Escherichia coli O127:H6 (strain E2348/69 / EPEC): ubiC (B7UPK0)
- Escherichia coli O139:H28 (strain E24377A / ETEC): ubiC (A7ZUR1)
- Escherichia coli O157:H7: ubiC (Q8XEC3)
- Escherichia coli O157:H7 (strain EC4115 / EHEC): ubiC (B5Z180)
- Escherichia coli O17:K52:H18 (strain UMN026 / ExPEC): ubiC (B7NFY3)
- Escherichia coli O1:K1 / APEC: ubiC (A1AIL6)
- Escherichia coli O45:K1 (strain S88 / ExPEC): ubiC (B7MJ29)
- Escherichia coli O6:H1 (strain CFT073 / ATCC 700928 / UPEC): ubiC (Q8FB35)
- Escherichia coli O6:K15:H31 (strain 536 / UPEC): ubiC (Q0TA23)
- Escherichia coli O7:K1 (strain IAI39 / ExPEC): ubiC (B7NS03)
- Escherichia coli O8 (strain IAI1): ubiC (B7M7V2)
- Escherichia coli O81 (strain ED1a): ubiC (B7N2P6)
- Escherichia coli O9:H4 (strain HS): ubiC (A8A7D9)
- Halorhodospira halophila (strain DSM 244 / SL1) (Ectothiorhodospira halophila (strain DSM 244 / SL1)): ubiC (A1WVN0)
- Hamiltonella defensa subsp. Acyrthosiphon pisum (strain 5AT): ubiC (C4K6Q1)
- Hydrogenovibrio crunogenus (strain DSM 25203 / XCL-2) (Thiomicrospira crunogena): ubiC (Q31DN1)
- Idiomarina loihiensis (strain ATCC BAA-735 / DSM 15497 / L2-TR): ubiC (Q5QUP2)
- Klebsiella pneumoniae subsp. pneumoniae (strain ATCC 700721 / MGH 78578): ubiC (A6TGU8)
- Klebsiella variicola (strain 342) (Klebsiella pneumoniae): ubiC (B5XXZ3)
- Marinobacter nauticus (strain ATCC 700491 / DSM 11845 / VT8) (Marinobacter aquaeolei): ubiC (A1U6P4)
- Methylobacillus flagellatus (strain ATCC 51484 / DSM 6875 / VKM B-1610 / KT): ubiC (Q1GXB4)
- Methylococcus capsulatus (strain ATCC 33009 / NCIMB 11132 / Bath): ubiC (Q609A0)
- Mycobacterium bovis (strain ATCC BAA-935 / AF2122/97): BQ2027_MB2973C (Q7TXK6)
- Mycobacterium leprae (strain TN): ML0133 (Q9CD83)
- Mycobacterium tuberculosis (strain ATCC 25618 / H37Rv): Rv2949c (P9WIC5)
- Mycobacterium tuberculosis (strain CDC 1551 / Oshkosh): MT3022 (P9WIC4)
- Nitrosomonas europaea (strain ATCC 19718 / CIP 103999 / KCTC 2705 / NBRC 14298): ubiC (Q82TP3)
- Nitrosomonas eutropha (strain DSM 101675 / C91 / Nm57): ubiC (Q0AGZ8)
- Nitrosospira multiformis (strain ATCC 25196 / NCIMB 11849 / C 71): ubiC (Q2Y5S2)
- Paraburkholderia xenovorans (strain LB400): ubiC (Q142T1)
- Pasteurella multocida (strain Pm70): ubiC (Q9CMB5)
- Pectobacterium atrosepticum (strain SCRI 1043 / ATCC BAA-672) (Erwinia carotovora subsp. atroseptica): ubiC (Q6D9I9)
- Pectobacterium carotovorum subsp. carotovorum (strain PC1): ubiC (C6DKC8)
- Photobacterium profundum (strain SS9): ubiC (Q6LVS4)
- Photorhabdus laumondii subsp. laumondii (strain DSM 15139 / CIP 105565 / TT01) (Photorhabdus luminescens subsp. laumondii): ubiC (Q7MZB5)
- Proteus mirabilis (strain HI4320): ubiC (B4EYR7)
- Pseudoalteromonas atlantica (strain T6c / ATCC BAA-1087): ubiC (Q15ZU0)
- Pseudoalteromonas translucida (strain TAC 125): ubiC (Q3IHW4)
- Pseudomonas aeruginosa (strain ATCC 15692 / DSM 22644 / CIP 104116 / JCM 14847 / LMG 12228 / 1C / PRS 101 / PAO1): ubiC (Q9HTK1)
- Pseudomonas aeruginosa (strain UCBPP-PA14): ubiC (Q02E05)
- Pseudomonas entomophila (strain DSM 28517 / CCUG 61470 / CECT 7985 / L48): ubiC1 (Q1I4M5), ubiC2 (Q1I2R4)
- Pseudomonas fluorescens (strain ATCC BAA-477 / NRRL B-23932 / Pf-5): ubiC (Q4K3M0)
- Pseudomonas fluorescens (strain Pf0-1): ubiC1 (Q3KIF2), ubiC2 (Q3K4G4)
- Pseudomonas putida (Arthrobacter siderocapsulatus): ubiC (Q9FD32)
- Pseudomonas putida (strain ATCC 47054 / DSM 6125 / CFBP 8728 / NCIMB 11950 / KT2440): ubiC (Q88C66)
- Pseudomonas savastanoi pv. phaseolicola (strain 1448A / Race 6) (Pseudomonas syringae pv. phaseolicola (strain 1448A / Race 6)): ubiC (Q48BQ6)
- Pseudomonas syringae pv. syringae (strain B728a): ubiC (Q4ZLB5)
- Pseudomonas syringae pv. tomato (strain ATCC BAA-871 / DC3000): ubiC (Q87U40)
- Psychrobacter arcticus (strain DSM 17307 / VKM B-2377 / 273-4): ubiC (Q4FUZ9)
- Psychrobacter cryohalolentis (strain ATCC BAA-1226 / DSM 17306 / VKM B-2378 / K5): ubiC (Q1QE02)
- Psychromonas ingrahamii (strain DSM 17664 / CCUG 51855 / 37): ubiC (A1T086)
- Ralstonia nicotianae (strain ATCC BAA-1114 / GMI1000) (Ralstonia solanacearum): ubiC (Q8XVQ0)
- Salmonella agona (strain SL483): ubiC (B5F1Q2)
- Salmonella arizonae (strain ATCC BAA-731 / CDC346-86 / RSK2980): ubiC (A9MH91)
- Salmonella choleraesuis (strain SC-B67): ubiC (Q57GZ4)
- Salmonella dublin (strain CT_02021853): ubiC (B5FQQ7)
- Salmonella enteritidis PT4 (strain P125109): ubiC (B5QZ58)
- Salmonella gallinarum (strain 287/91 / NCTC 13346): ubiC (B5R7T2)
- Salmonella heidelberg (strain SL476): ubiC (B4TDL6)
- Salmonella newport (strain SL254): ubiC (B4T1S8)
- Salmonella paratyphi A (strain AKU_12601): ubiC (B5BJV6)
- Salmonella paratyphi A (strain ATCC 9150 / SARB42): ubiC (Q5PL18)
- Salmonella paratyphi B (strain ATCC BAA-1250 / SPB7): ubiC (A9N1L2)
- Salmonella paratyphi C (strain RKS4594): ubiC (C0Q4D8)
- Salmonella schwarzengrund (strain CVM19633): ubiC (B4TQQ1)
- Salmonella typhi: ubiC (Q8Z1T7)
- Salmonella typhimurium (strain LT2 / SGSC1412 / ATCC 700720): ubiC (Q8ZKI0)
- Serratia proteamaculans (strain 568): ubiC (A8GKB8)
- Shewanella amazonensis (strain ATCC BAA-1098 / SB2B): ubiC (A1SBR9)
- Shewanella denitrificans (strain OS217 / ATCC BAA-1090 / DSM 15013): ubiC (Q12T34)
- Shewanella frigidimarina (strain NCIMB 400): ubiC (Q08A04)
- Shewanella loihica (strain ATCC BAA-1088 / PV-4): ubiC (A3QJG1)
- Shewanella oneidensis (strain ATCC 700550 / JCM 31522 / CIP 106686 / LMG 19005 / NCIMB 14063 / MR-1): ubiC (Q8EKG2)
- Shewanella sp. (strain ANA-3): ubiC (A0KRF0)
- Shewanella sp. (strain MR-4): ubiC (Q0HP10)
- Shewanella sp. (strain MR-7): ubiC (Q0I0H9)
- Shewanella sp. (strain W3-18-1): ubiC (A1RQ05)
- Shigella boydii serotype 18 (strain CDC 3083-94 / BS512): ubiC (B2TX77)
- Shigella boydii serotype 4 (strain Sb227): ubiC (Q31TU7)
- Shigella dysenteriae serotype 1 (strain Sd197): ubiC (Q327U6)
- Shigella flexneri: ubiC (Q83IP6)
- Shigella flexneri serotype 5b (strain 8401): ubiC (Q0SXQ6)
- Shigella sonnei (strain Ss046): ubiC (Q3YUU5)
- Sodalis glossinidius (strain morsitans): ubiC (Q2NR06)
- Thiobacillus denitrificans (strain ATCC 25259 / T1): ubiC (Q3SLJ3)
- Vibrio cholerae serotype O1 (strain ATCC 39315 / El Tor Inaba N16961): ubiC (Q9KVP6)
- Vibrio parahaemolyticus serotype O3:K6 (strain RIMD 2210633): ubiC (Q87KM8)
- Vibrio vulnificus (strain CMCP6): ubiC (Q8DD50)
- Vibrio vulnificus (strain YJ016): ubiC (Q7MQ88)
- Xanthomonas albilineans: ubiC (Q70C33)
- Yersinia enterocolitica serotype O:8 / biotype 1B (strain NCTC 13174 / 8081): ubiC (A1JRU5)
- Yersinia pestis: ubiC (Q8ZJ20)
- Yersinia pestis (strain Pestoides F): ubiC (A4TRU9)
- Yersinia pestis bv. Antiqua (strain Angola): ubiC (A9QYL0)
- Yersinia pestis bv. Antiqua (strain Antiqua): ubiC (Q1C0T7)
- Yersinia pestis bv. Antiqua (strain Nepal516): ubiC (Q1CE94)
- Yersinia pseudotuberculosis serotype I (strain IP32953): ubiC (Q66FH1)
- Yersinia pseudotuberculosis serotype IB (strain PB1/+): ubiC (B2K1U3)
- Yersinia pseudotuberculosis serotype O:1b (strain IP 31758): ubiC (A7FNA0)
- Yersinia pseudotuberculosis serotype O:3 (strain YPIII): ubiC (B1JNE7)

This is EC 4.1.3.40, chorismate lyase.
Other names: CL; CPL
Class: Lyases (EC 4.-.-.-) > Carbon-carbon lyases (EC 4.1.-.-) > Oxo-acid-lyases (EC 4.1.3.-)
Comments:
- Catalyzes the first step in the biosynthesis of ubiquinone in Escherichia coli and other Gram-negative bacteria.
- The yeast Saccharomyces cerevisiae can synthesize ubiquinone from either chorismate or tyrosine.
